MNXR200973: N-acetylneuraminate epimerase

Reaction: N-acetyl-alpha-neuraminate = aceneuramate
Mass and charge balanced.
EC numbers: 5.1.3.24 (N-acetylneuraminate epimerase)

The same reaction in each source database:
- KEGG R12769: N-Acetyl-alpha-neuraminate <=> Aceneuramate
- MetaCyc RXN-22511: N-acetyl-alpha-neuraminate <=> aceneuramate
- Rhea 67736: N-acetyl-alpha-neuraminate = aceneuramate
